Curated chemical-gene interactions, Comparative Toxicogenomics Database
Organism: Canis lupus familiaris

The compound results in increased expression of protein:
- HSP90B1, HSPA5 (PMID 17416481)

Compound: Tunicamycin (MeSH D014415)
